Plant polysaccharides with anti-lung injury effects as a potential therapeutic strategy for COVID-19
Plant polysaccharides with anti-lung injury effects as a potential therapeutic strategy for COVID-19. Peng Huang, et al. Front Pharmacol. 2022;13:982893. PMC9631787, F3

Autophagy and epithelial–mesenchymal transition mechanisms of plant polysaccharides against lung injury. COVID-19 induces lung inflammation and fibrosis via ACE2 (angiotensin-converting enzyme II) receptor-mediated endocytosis into the airway epithelium. The ACE2-mediated PAK1 (p21-activated kinase) signaling pathway is a potential therapeutic target of plant polysaccharides. Plant polysaccharides affect MMP (metalloproteinase) levels in COVID-19 patients. Plant polysaccharides could act on MAPKs (mitogen-activated protein kinases), PI3K (phosphatidylinositide 3-kinase), and TGF-β1 (transforming growth factor beta) to stimulate fibroblast proliferation. Unknown links exist between COVID-19 and FoxO (forkhead box) transcription factor.

Automatic matches of the figure's words to Homo sapiens gene names (unchecked): ACE2, MTOR, EGF, CDH1, TGFB1, TRAF6, SMAD2, SMAD3, DANCR, CDH2
